Exchange in Shigella dysenteriae Sd197
Subsystem of iSDY_1059, a genome-scale metabolic model of Shigella dysenteriae Sd197. It holds 6 reactions and 3 genes.

- O-Acetyl-L-serine + Thiosulfate → Acetate + S-Sulfo-L-cysteine in the cytosol. O-acetyl-L-serine sulfhydrylase (EC 2.5.1.47), encoded by cysM.
- 2 Reduced glutathione + Hydrogen peroxide → Oxidized glutathione + 2 H2O in the cytosol. Glutathione peridoxase (EC 1.11.1.9), encoded by btuE.
- Agmatine [periplasm] + Putrescine [cytosol] ⇌ Agmatine [cytosol] + Putrescine [periplasm]. Agmatine/putrescine antiporter (periplasm), encoded by pheP.
- 2-Demethylmenaquinone 8 + Glycolate → 2-Demethylmenaquinol 8 + Glyoxylate in the cytosol. Glycolate oxidase, no gene assigned.
- Glycolate + Menaquinone 8 → Glyoxylate + Menaquinol 8 in the cytosol. Glycolate oxidase, no gene assigned.
- Glycolate + Ubiquinone-8 → Glyoxylate + Ubiquinol-8 in the cytosol. Glycolate oxidase, no gene assigned.